Organism: Campylobacter hominis (strain ATCC BAA-381 / DSM 21671 / CCUG 45161 / LMG 19568 / NCTC 13146 / CH001A)

Sub-pathway: L-leucine from 3-methyl-2-oxobutanoate
Step 1 of 4: 2-isopropylmalate synthase, gene leuA (CHAB381_0491), UniProt A7I0N8, EC 2.3.3.13
  3-methyl-2-oxobutanoate + acetyl-CoA + H2O = (2S)-2-isopropylmalate + CoA + H(+) [RHEA:21524]
  Cofactors: Mn(2+)
  Location: Cytoplasm
  Evidence for the pathway: by sequence model
Step 2 of 4: 3-isopropylmalate dehydratase large subunit, gene leuC (CHAB381_0124), UniProt A7HZP6, EC 4.2.1.33
  (2R,3S)-3-isopropylmalate = (2S)-2-isopropylmalate [RHEA:32287]
  Cofactors: [4Fe-4S] cluster
  Function: Catalyzes the isomerization between 2-isopropylmalate and 3-isopropylmalate, via the formation of 2-isopropylmaleate.
  Evidence for the pathway: by sequence model

Pathway: L-leucine biosynthesis (amino-acid biosynthesis) in Campylobacter hominis (strain ATCC BAA-381 / DSM 21671 / CCUG 45161 / LMG 19568 / NCTC 13146 / CH001A).
